# NOP8 60s ribosome pre-assembly complex
Organism: Saccharomyces cerevisiae S288C
Complex Portal accession: CPX-1421
Also called: 60S ribosomal maturation complex

May function as a scaffold to mediate topological rearrangements by the RNA helicases and organize assembly of early pre-60S ribosomes.

Gene Ontology: large ribosomal subunit rRNA binding (GO:0070180); nucleus (GO:0005634); ribosomal large subunit biogenesis (GO:0042273)

Components:
- URB1 (Nucleolar pre-ribosomal-associated protein 1, UniProt P34241)
- URB2 (Nucleolar pre-ribosomal-associated protein 2, UniProt P47108)
- DBP6 (ATP-dependent RNA helicase DBP6, UniProt P53734)
- RSA3 (Ribosome assembly protein 3, UniProt Q05942)
- NOP8 (60S ribosome subunit biogenesis protein NOP8, UniProt Q08287)

Evidence: biological system reconstruction evidence based on inference from background scientific knowledge used in manual assertion (ECO:0005547)